asnuciclib
Type: synthetic organic

Targets:
- cyclin dependent kinase 1 [CDK1] (inhibitor, inhibition; pKi 8.4; human; PMID 23301767)
- cyclin dependent kinase 2 [CDK2] (inhibitor, inhibition; pKi 8.5; human; PMID 23301767)
- cyclin dependent kinase 7 [CDK7] (inhibitor, inhibition; pKi 7.0; human; PMID 23301767)
- cyclin dependent kinase 9 [CDK9] (inhibitor, inhibition; pKi 8.4; human; PMID 23301767)